Curated chemical-gene interactions, Comparative Toxicogenomics Database
Organism: Homo sapiens

The compound results in decreased expression of protein:
- CCND1, CDK4, RB1 (PMID 14758092)

The compound results in increased expression of protein:
- CDKN1A (PMID 14758092)

Effects on cell and tissue processes:
- the compound results in decreased cell population proliferation, in MCF-7 Cells (PMID 19527300)
- the compound results in decreased cell population proliferation, in Mouth, Cell Line, Tumor (PMID 19527300)
- the compound results in decreased cell population proliferation, in Breast, Cell Line, Tumor (PMID 19527300)
- the compound results in decreased cell population proliferation, in Hep G2 Cells (PMID 19527300)
- the compound promotes the reaction [Simvastatin results in increased negative regulation of cell population proliferation], in Mammary Glands, Human, Cell Line, Tumor (PMID 29969672)
- the compound promotes the reaction [Simvastatin results in increased negative regulation of cell population proliferation], in HT29 Cells (PMID 29969672)
- the compound results in increased negative regulation of cell population proliferation, in Mammary Glands, Human, Cell Line, Tumor (PMID 29969672)
- the compound results in increased negative regulation of cell population proliferation, in HT29 Cells (PMID 29969672)
- the compound results in increased response to simvastatin, in Mammary Glands, Human, Cell Line, Tumor (PMID 29969672)
- the compound results in increased response to simvastatin, in HT29 Cells (PMID 29969672)

Compound: actein (MeSH C096064)
